A KEGG ortholog group

Functional classification:
  KEGG Orthology (KO) > Brite Hierarchies > Protein families: metabolism > Protein phosphatases and associated proteins
  KEGG Orthology (KO) > Brite Hierarchies > Protein families: genetic information processing > Chromosome and associated proteins
  Protein phosphatases and associated proteins > Protein serine/threonine phosphatases > Phosphoprotein phosphatases (PPPs) > Protein phosphatase-1 > PP1-interacting proteins (PIPs)
  Chromosome and associated proteins > Eukaryotic type > Chromatin remodeling factors > Other chromatin remodeling factors

This ortholog is ubinuclein.
KEGG ortholog K17492
Symbol: UBN

Genes in model organisms:
  Homo sapiens (human): UBN2, UBN1
  Mus musculus (house mouse): Ubn1, Ubn2
  Drosophila melanogaster (fruit fly): yem
  Caenorhabditis elegans (nematode): pqn-80
  Rattus norvegicus (rat): Ubn1, Ubn2
  Danio rerio (zebrafish): ubn2a, ubn2b, ubn1

References:
  Banumathy G et al. Human UBN1 is an ortholog of yeast Hpc2p and has an essential role in the HIRA/ASF1a chromatin-remodeling pathway in senescent cells. Mol Cell Biol 29:758-70 (2009) PMID:19029251
